MNXR99745: Alpha-(1,3)-fucosyltransferase

Reaction: GDP + (Gal)4 (Glc)1 (GlcNAc)3 (LFuc)3 (Cer)1 = GDP-L-fucose + (Gal)4 (Glc)1 (GlcNAc)3 (LFuc)2 (Cer)1
Not balanced or not checked.

The same reaction in each source database:
- BiGG FUT911g (Alpha-(1,3)-fucosyltransferase): GDP C10H12N5O11P2 + H+ + (Gal)4 (Glc)1 (GlcNAc)3 (LFuc)3 (Cer)1 = (Gal)4 (Glc)1 (GlcNAc)3 (LFuc)2 (Cer)1 + GDP-L-fucose
